# KIF2A
Organism: Homo sapiens
Identifier: O00139
Protein name: Kinesin-like protein KIF2A

Regulation collected from pathway and interaction resources:
1. PLK1 (Serine/threonine-protein kinase PLK1) activates KIF2A [KEGG-MEDICUS, PhosphoSite, REACH, SIGNOR, Sparser, Wang, iPTMnet; PMID 25660017, 26309087, 26719793, 33107052]
2. TTBK2 (Tau-tubulin kinase 2) inhibits KIF2A [PhosphoSite, REACH, RLIMS-P, SIGNOR, Sparser, iPTMnet; PMID 26323690, 30532139]
3. WDCP (WD repeat and coiled-coil-containing protein) activates KIF2A [SIGNOR; PMID 30297404]
4. Signalling regulators without a cited paper, each inhibits KIF2A: AURKA, AURKB [KEGG-MEDICUS]
5. STAT1 (Signal transducer and activator of transcription 1-alpha/beta) induces transcription of KIF2A [ARACNe-GTEx, DoRothEA-A, ENCODE-proximal, ORegAnno, PAZAR, DoRothEA confidence A; PMID 19122651, 22951020]
6. hsa-miR-1-3p targets the mRNA of KIF2A [miRTarBase, miRecords; PMID 15685193]
7. hsa-miR-183 targets the mRNA of KIF2A [miRTarBase; PMID 19940135]
8. hsa-miR-203a-3p targets the mRNA of KIF2A [miRTarBase; PMID 23884313]
9. hsa-miR-524-5p targets the mRNA of KIF2A [miRTarBase; PMID 32833501]
10. Phosphorylation at Ser135 by TTBK2 [PhosphoSite, REACH, RLIMS-P, SIGNOR, Sparser; PMID 26323690, 30532139]
11. Binding partners, no direction known: CEP170 [HINT, IntAct; PMID 26496610, 35271311]

Intercellular roles and location: intracellular